HOT13 (SGD:S000001567)
Organism: Saccharomyces cerevisiae S288C
Type: Gene Ontology causal activity model

Annotated activities:
- HOT13 acts in protein import into mitochondrial intermembrane space [mutant phenotype: PMID 15294910]
- HOT13 has zinc ion binding [direct assay: PMID 18787558]
Other statements:
- HOT13 (located in mitochondrial intermembrane space) [direct assay: PMID 15294910]